Relations of Homo sapiens TMEM239 in Comparative Toxicogenomics Database, through Pathway Commons

TMEM239 is affected by benzo[a]pyrene [PMID 27901495]; valproic acid [PMID 29154799].